Pathway figure: Bayesian network fits for mutation data for cycle checkpoint II pathway using (a) Minimum Spanning Tree algorithm (maximum indegree of 1); (b) Bayesian Information Criterion (maximum indegree of 2)
Paper: A Hypothesis Test for Equality of Bayesian Network Models. Anthony Almudevar. EURASIP J Bioinform Syst Biol. 2010;2010(1):947564-947564. PMC3171365, F2
Automatic matches of the figure's words to Homo sapiens gene names (unchecked): RBBP8, FANCG, TP53, CCNE2, ATR, CDC34, RB1, CCNG2, CDKN2A
